Organism: Homo sapiens
Location: Cytoplasm
General function: Involved in Rho guanyl-nucleotide exchange factor activity
Specific function: Acts as guanine nucleotide exchange factor (GEF) for RhoA GTPases. May play a role in actin cytoskeleton reorganization in different tissues since its activation induces formation of actin stress fibers. Also act as a GEF for RAC1, inducing production of reactive oxygen species (ROS). Does not act as a GEF for CDC42. The G protein beta-gamma (Gbetagamma) subunits of heterotrimeric G proteins act as activators, explaining the integrated effects of LPA and other G-protein coupled receptor agonists on actin stress fiber formation, cell shape change and ROS production
Domains: PH (PF00169), RhoGEF (PF00621)

## Associated metabolites
Guanosine triphosphate; Guanosine diphosphate; Guanosine monophosphate

## Gene Ontology
Component: cell part; intracellular
Function: rho guanyl-nucleotide exchange factor activity; ras guanyl-nucleotide exchange factor activity; small gtpase regulator activity; gtpase regulator activity; nucleoside-triphosphatase regulator activity; enzyme regulator activity
Process: regulation of cell communication; regulation of rho protein signal transduction; regulation of ras protein signal transduction; biological regulation; regulation of biological process; regulation of small gtpase mediated signal transduction; regulation of signal transduction; regulation of cellular process

## References
PMID 14702039, PMID 15489334, PMID 18669648, PMID 19413330, PMID 18220336, PMID 15057824, PMID 9628581, PMID 14512443, PMID 11085924, PMID 11318610, PMID 15558029

Protein: Rho guanine nucleotide exchange factor 18 (gene ARHGEF18, UniProt Q6ZSZ5, HMDBP11472, locus 19p13.3); also called 114 kDa Rho-specific guanine nucleotide exchange factor, SA-RhoGEF, Septin-associated RhoGEF, p114-Rho-GEF, p114RhoGEF